Signed pathway graph from NCI-PID. Organism: Homo sapiens.

NFATC2 activates transcription of (+) IL4; CASP3; SLC3A2; GBP3; IKZF1; IFNG; PTPN1; PTPRK; GRG4; DGKA
NFATC2 promotes (+) T cell anergy (process)
NFAT1-c-4-active activates transcription of (+) EGR2; EGR3; NFATc A-alpha
NFAT1-c-4-active represses transcription of (-) CDK4
NFATc A-alpha suppresses (-) activation-induced cell death of T cells (process)
EGR3 activates transcription of (+) FASLG
EGR3 represses transcription of (-) IL2
EGR2 activates transcription of (+) FASLG
EGR2 represses transcription of (-) IL2
CaM/Ca2+/Calcineurin A alpha-beta B1 activates transcription of (+) CBLB; RNF128; ITCH
ITCH promotes (+) T cell anergy (process)
RNF128 promotes (+) T cell anergy (process)
RNF128 represses transcription of (-) IL2; IL4
CBLB promotes (+) T cell anergy (process)
Jun/NFAT1-c-4/p21SNFT is a complex of BATF3, NFAT1-c-4-active, JUN, FOS
Jun/NFAT1-c-4/p21SNFT represses transcription of (-) IL2
AP-1/NFAT1 is a complex of FOXP3, NFATC2, JUN, FOS
AP-1/NFAT1 activates transcription of (+) IL2
NFAT1/FOXP3 is a complex of FOXP3, NFATC2, JUN, FOS
NFAT1/FOXP3 activates transcription of (+) IL2RA; CTLA4
NFAT1/FOXP3 represses transcription of (-) IL2
CTLA4 promotes (+) CD4-positive CD25-positive alpha-beta regulatory T cell lineage commitment (process)
NFAT1-c-4/ICER1 is a complex of ICER1, NFAT1-c-4-active, JUN, FOS
NFAT1-c-4/ICER1 represses transcription of (-) IL2
NFAT1-c-4/PPARG is a complex of JUN, FOS, PPARG, NFAT1-c-4-active
NFAT1-c-4/PPARG represses transcription of (-) IL4; IL2
AP-1/NFAT1-c-4 is a complex of ICER1, BATF3, JUN, FOS, PPARG, NFAT1-c-4-active
AP-1/NFAT1-c-4 activates transcription of (+) FASLG; IFNG; IL2RA; CD40LG; IL5; IL8; CSF2; PTGS2; IL4; IL2; IL3
AP-1/NFAT1-c-4 suppresses (-) T cell anergy (process)
IL2RA promotes (+) CD4-positive CD25-positive alpha-beta regulatory T cell lineage commitment (process)
E2F1 activates transcription of (+) CDK4
NFAT1-c-4 (dimer)/EGR1 is a complex of EGR1, NFAT1-c-4-active
NFAT1-c-4 (dimer)/EGR1 activates transcription of (+) TNF
NFAT1-c-4 (dimer)/EGR4 is a complex of EGR4, NFAT1-c-4-active
NFAT1-c-4 (dimer)/EGR4 activates transcription of (+) TNF
GATA3 activates transcription of (+) IL4
JunB/Fra1/NFAT1-c-4 is a complex of NFAT1-c-4-active, FOSL1, JUNB
JunB/Fra1/NFAT1-c-4 activates transcription of (+) IL2
IL2 promotes (+) T cell activation (process)
NFAT1-c-4/MAF/IRF4 is a complex of IRF4, MAF, NFAT1-c-4-active
NFAT1-c-4/MAF/IRF4 activates transcription of (+) IL4
POU2F1 activates transcription of (+) IL3
PRKCQ activates transcription of (+) FASLG
T-helper 1 cell lineage commitment activates transcription of (+) IFNG
T-helper 2 cell lineage commitment activates transcription of (+) IL4
IL4 promotes (+) T-helper 2 cell differentiation (process)
TBX21 activates transcription of (+) IFNG
IFNG promotes (+) T-helper 1 cell differentiation (process)

Genes (44): BATF3, CASP3, CBLB, CD40LG, CDK4, CSF2, CTLA4, CXCL8, DGKA, E2F1, EGR1, EGR2, EGR3, EGR4, FASLG, FOS, FOSL1, FOXP3, GATA3, GBP3, IFNG, IKZF1, IL2, IL2RA, IL3, IL4, IL5, IRF4, ITCH, JUN, JUNB, MAF, NFATC2, POU2F1, PPARG, PRKCQ, PTGS2, PTPN1, PTPRK, RNF128, SLC3A2, TBX21, TLE4, TNF

Pathway: Calcineurin-regulated NFAT-dependent transcription in lymphocytes